A mathematical model

Compartments: cell (size 1e-13)

Species
- A: initial 0. A
- B: initial 0.2. B

Reactions
1. a_to_b: A <=> B
   rate = Kf_a_to_b * A + -Kr_a_to_b * B
2. b_to_a: B <=> A
   rate = Kf_b_to_a * B + -Kr_b_to_a * A

Parameters
x = 0 10^-1 metre; y = 0 10^-1 metre; z = 0 10^-1 metre; A_diff = 1e-10 10^-1 metre^2 second^-1; A_BC_Xm = 0 10^-6 mole 10^-1 metre litre^-1 second^-1; A_BC_Xp = 0 10^-6 mole 10^-1 metre litre^-1 second^-1; A_BC_Ym = 0 10^-6 mole 10^-1 metre litre^-1 second^-1; A_BC_Yp = 0 10^-6 mole 10^-1 metre litre^-1 second^-1; A_BC_Zm = 0 10^-6 mole 10^-1 metre litre^-1 second^-1; A_BC_Zp = 0 10^-6 mole 10^-1 metre litre^-1 second^-1; B_diff = 1e-10 10^-1 metre^2 second^-1; B_BC_Xm = 0 10^-6 mole 10^-1 metre litre^-1 second^-1
B_BC_Xp = 0 10^-6 mole 10^-1 metre litre^-1 second^-1; B_BC_Ym = 0 10^-6 mole 10^-1 metre litre^-1 second^-1; B_BC_Yp = 0 10^-6 mole 10^-1 metre litre^-1 second^-1; B_BC_Zm = 0 10^-6 mole 10^-1 metre litre^-1 second^-1; B_BC_Zp = 0 10^-6 mole 10^-1 metre litre^-1 second^-1; _F_ = 96485.3 coulomb mole^-1; Kf_a_to_b = 1 second^-1; Kr_a_to_b = 0 second^-1; Kf_b_to_a = 0.5 second^-1; Kr_b_to_a = 0 second^-1

This is hybrid_hybrid (SBML model, repository vivarium-collective/viva-pde-particle).



Exported by VCell unknown VCell version